Type: protein
Organism: Homo sapiens

Curated causal relations that act on it:
1. EGFR (Epidermal growth factor receptor) up-regulates [this protein] by phosphorylation at Tyr8 (MTDVETTyADFIASG).
  Evidence (PMID 1956339; Homo sapiens): The difference in inhibitory potency between pki_ and pki_ has been attributed to the absence of a tyrosine residue (tyr7) in pki_ that is present in the nh2-terminal region of pki_. This suggests that the absence of a single amino acid residue can result in variations in how the catalytic subunit of camp-dependent protein kinase interacts with pki which ultimately can result in alterations in pki inhibitory potency.

Regulated entity: PKIA
Identifier: P61925
Protein name: cAMP-dependent protein kinase inhibitor alpha